Locked and Loaded: Beta-Galactosidase Activated Photodynamic Therapy Agent Enables Selective Imaging and Targeted Treatment of Glioblastoma Multiforme Cancer Cells
Locked and Loaded: β-Galactosidase Activated Photodynamic Therapy Agent Enables Selective Imaging and Targeted Treatment of Glioblastoma Multiforme Cancer Cells. Toghrul Almammadov, et al. ACS Appl Bio Mater. 2022 Sep 19;5(9):4284-4293. PMC9490748, F2

Synthetic pathway of RB-1.
